Pathway: L-lysine biosynthesis via DAP pathway
Organism: Bifidobacterium longum (strain DJO10A)

Class: Amino-acid biosynthesis

Sub-pathway: (S)-tetrahydrodipicolinate from L-aspartate
Step 3 of 4: 4-hydroxy-tetrahydrodipicolinate synthase, gene dapA (BLD_0951), UniProt B3DTC8, EC 4.3.3.7
  L-aspartate 4-semialdehyde + pyruvate = (2S,4S)-4-hydroxy-2,3,4,5-tetrahydrodipicolinate + H2O + H(+) [RHEA:34171]
  Location: Cytoplasm
  Evidence for the pathway: by sequence model
